Tstd1 (MGI:MGI:3648482)
GO-CAM causal activity model. Organism: Mus musculus.

Annotated activities:
- Tstd1 has no recorded biological process [GO_REF:0000015]
- Tstd1 has no recorded molecular function [GO_REF:0000015]
Other statements:
- Tstd1 (located in mitochondrion) [PMID 18614015]